Organism: Mus musculus

Receptors in cell-cell communication lists:
1. Plaur (Urokinase plasminogen activator surface receptor): listed by Baccin 2020, Cain 2020, CellTalkDB, ConnectomeDB2025, LIANA mouse consensus, OmniPath ligrecextra, Skelly 2018, Yuzwa 2016; inferred from the human pair; stimulation; ecm ligand; curators' verdict: not expressed; PMID 11342439, 12195704

Ligand: Mmp12
Protein name: Macrophage metalloelastase